MNXR159103: Lecithin-Cholesterol Acyltransferase, Formation of 1-Stearoylglycerophosphoethanolamine

Reaction: Cholesterol ester (from FULLR2) (MNXM10930) + 1-octadecanoyl-sn-glycero-3-phosphoethanolamine (MNXM722840) = phosphatidylethanolamine (MNXM115) + cholesterol (MNXM726122)
Not balanced or not checked.
Compounds:
- Cholesterol ester (from FULLR2) (MNXM10930; biggM:xolest2_hs), C28H45O2*, charge 0, SMILES [*]C(=O)O[C@H]1CC[C@@]2(C)C(=CC[C@H]3[C@@H]4CC[C@H]([C@H](C)CCCC(C)C)[C@@]4(C)CC[C@@H]32)C1
- 1-octadecanoyl-sn-glycero-3-phosphoethanolamine (MNXM722840; chebi:75036), C23H48NO7P, charge 0, SMILES CCCCCCCCCCCCCCCCCC(=O)OC[C@@H](O)COP(=O)([O-])OCC[NH3+]
- phosphatidylethanolamine (MNXM115; chebi:16038), C7H12NO8P*2, charge 0, SMILES [*]C(=O)OCC(COP(=O)(O)OCCN)OC([*])=O
- cholesterol (MNXM726122; chebi:16113), C27H46O, charge 0, SMILES CC(C)CCC[C@@H](C)[C@H]1CC[C@H]2[C@@H]3CC=C4C[C@@H](O)CC[C@]4(C)[C@H]3CC[C@]12C

The same reaction in each source database:
- BiGG LCAT16e (Lecithin-Cholesterol Acyltransferase, Formation of 1-Stearoylglycerophosphoethanolamine): Cholesterol ester (from FULLR2) + 1-Stearoylglycerophosphoethanolamine = Chsterol c + Phosphatidylethanolamine (homo sapiens)
